Structure of the nuclear pore

Organism: Plasmodium falciparum 3D7
Source: Malaria Parasite Metabolic Pathways (MPMP)

Proteins in the map:
- CAF1: PF3D7_0501800 (chromatin assembly factor 1 subunit a CAF1A); PF3D7_0811300 (CCR4-associated factor 1)
- CRWN: PF3D7_1325400 (crwn-like protein, putative)
- nucleoporin NUP221, putative: PF3D7_0905100
- Nup116: PF3D7_1473700 (nucleoporin NUP116/NSP116, putative)
- Nup138: PF3D7_0903500 (nucleoporin nup138, putative , Nup138)
- Nup205: PF3D7_1364200 (nup205)
- Nup313: PF3D7_1446500
- Nup637: PF3D7_0609000 (nucleoporin nup637, putative)
- RanBP2: PF3D7_0408300 (zinc finger ran-binding domain-containing protein 2, putative); PF3D7_0910100 (exportin-T); PF3D7_1353400 (Ran-binding protein, putative)
- RanGP1: PF3D7_0419600 (ran-specific GTPase-activating protein 1, putative)
- SAD1/unc: PF3D7_1439300 (SAD1/unc domain-containing protein, putative)
- Sec13: PF3D7_1230700 (protein transport protein SEC13)
- SUMO: PF3D7_0505800 (small ubiquitin-related modifier)
- SUN: PF3D7_1215100 (sun domain-containing protein, putative)
- transmembrane protein 43, putative: PF3D7_1471500
- Ubc9 (EC 6.3.2.19): PF3D7_0915100 (SUMO-conjugating enzyme UBC9)

Category: Physiology > Transport through the nuclear pore
